Protein: CD4 (CD4 molecule)
Species: Homo sapiens
Database: PhosphoSitePlus regulatory sites
Protein type: Cell surface; Membrane protein, integral
UniProt: P01730

Modified sites with a known effect (2):
- S433 phosphorylation: RRQAERMsQIKRLLS | domain Tcell_CD4_C | function: protein degradation; receptor internalization, altered; intracellular localization | PMID 15494497; 1674746
- S440 phosphorylation: SQIKRLLsEKKTCQC | domain Tcell_CD4_C | function: intracellular localization | PMID 15494497
